Organism: Mus musculus

Receptors in cell-cell communication lists:
- Cadm1 (Cell adhesion molecule 1): listed by Baccin 2020, CellChatDB v2, ConnectomeDB2025, LIANA mouse consensus, NicheNet v1; CADM signalling; cell-cell contact; inferred from the human pair; predicted; membrane ligand; curators' verdict: correct; PMID 26694968, 16091383, 30131958
- Nectin2 (Nectin-2): listed by NicheNet v1; predicted

Ligand: Crtam
Protein name: Cytotoxic and regulatory T-cell molecule